One subsystem of Imam2011_RhodobacterSphaeroides_MetabolicNetwork (BioModels MODEL1106220000), a genome-scale metabolic model of Cereibacter sphaeroides: 149 reactions and 263 genes (part 1 of 2).

- D-Fructose [periplasm] + Phosphoenolpyruvate [cytosol] <=> D-Fructose1-phosphate [cytosol] + Pyruvate [cytosol]. Fructose transport via PEP:Pyr PTS, encoded by RSP_1786 and RSP_1788.
- Pyruvate [periplasm] + 2 Sodium [periplasm] <=> Pyruvate [cytosol] + 2 Sodium [cytosol]. Pyruvate transport via Na+ symport, encoded by RSP_0097 and RSP_6094 and RSP_0099.
- ATP [cytosol] + H2O [cytosol] + L-Glutamate [periplasm] => ADP [cytosol] + H [cytosol] + Orthophosphate [cytosol] + L-Glutamate [cytosol]. ABC L-glutamate transporter, encoded by RSP_1747 and RSP_1748 and RSP_1749 and RSP_1750.
- ATP [cytosol] + H2O [cytosol] + L-Aspartate [periplasm] => ADP [cytosol] + H [cytosol] + Orthophosphate [cytosol] + L-Aspartate [cytosol]. ABC L-aspartate transporter, encoded by RSP_1747 and RSP_1748 and RSP_1749 and RSP_1750.
- ATP [cytosol] + H2O [cytosol] + L-Glutamine [periplasm] => ADP [cytosol] + H [cytosol] + Orthophosphate [cytosol] + L-Glutamine [cytosol]. ABC L-glutamine transporter, encoded by (RSP_1747 and RSP_1748 and RSP_1749 and RSP_1750) or (RSP_0371 and RSP_0372 and RSP_0373 and RSP_0374).
- 2-Oxobutanoate [periplasm] + 2 Sodium [periplasm] => 2-Oxobutanoate [cytosol] + 2 Sodium [cytosol]. 2-Oxobutanoate transport via Na+ symport, encoded by RSP_0097 and RSP_6094 and RSP_0099.
- 2-Oxopentanoicacid [periplasm] + 2 Sodium [periplasm] <=> 2-Oxopentanoicacid [cytosol] + 2 Sodium [cytosol]. 2-Oxopentanoic acid transport via Na+ symport, encoded by RSP_0097 and RSP_6094 and RSP_0099.
- ATP [cytosol] + H2O [cytosol] + Molybdate [periplasm] <=> ADP [cytosol] + H [cytosol] + Orthophosphate [cytosol] + Molybdate [cytosol]. ABC molybdate transporter, encoded by RSP_3871 and RSP_3869 and RSP_3868.
- ATP [cytosol] + H2O [cytosol] + Fe3 [periplasm] => ADP [cytosol] + H [cytosol] + Orthophosphate [cytosol] + Fe3 [cytosol]. ABC Fe3+ transport, encoded by (RSP_3413 and RSP_3414 and RSP_3415 and RSP_3416) or (RSP_3392 and RSP_3391 and RSP_3390) or (RSP_2403 and RSP_2404 and RSP_2405) or (RSP_1439 and RSP_1437 and RSP_1438) or (RSP_3079 and RSP_3220 and RSP_3222 and RSP_3221).
- ATP [cytosol] + H2O [cytosol] + betaine [periplasm] => ADP [cytosol] + H [cytosol] + Orthophosphate [cytosol] + Betaine [cytosol]. ABC glycine betaine transporter, encoded by (RSP_3059 and RSP_3058 and RSP_3057) or (RSP_3998 and RSP_3999 and RSP_4000).
- ATP [cytosol] + H2O [cytosol] + L-proline [periplasm] => ADP [cytosol] + H [cytosol] + Orthophosphate [cytosol] + L-Proline [cytosol]. ABC L-proline transporter, encoded by RSP_2181 and RSP_2180 and RSP_2179.
- ATP [cytosol] + H2O [cytosol] + choline [periplasm] => ADP [cytosol] + H [cytosol] + Orthophosphate [cytosol] + Choline [cytosol]. ABC choline transporter, encoded by RSP_2181 and RSP_2180 and RSP_2179.
- ATP [cytosol] + H2O [cytosol] + D-Sorbitol [periplasm] => ADP [cytosol] + H [cytosol] + Orthophosphate [cytosol] + D-Sorbitol [cytosol]. ABC sorbitol transporter, encoded by (RSP_0091 and RSP_0092 and RSP_0093 and RSP_0094) or (RSP_4037 and RSP_4035 and RSP_4034).
- ATP [cytosol] + H2O [cytosol] + Mannitol [periplasm] => ADP [cytosol] + H [cytosol] + Orthophosphate [cytosol] + Mannitol [cytosol]. ABC Mannitol transporter, encoded by (RSP_0091 and RSP_0092 and RSP_0093 and RSP_0094) or (RSP_4037 and RSP_4035 and RSP_4034).
- ATP [cytosol] + H2O [cytosol] + L-Asparagine [periplasm] => ADP [cytosol] + H [cytosol] + Orthophosphate [cytosol] + L-Asparagine [cytosol]. ABC L-asparagine transporter, encoded by RSP_1747 and RSP_1748 and RSP_1749 and RSP_1750.
- ATP [cytosol] + H2O [cytosol] + D-Alanyl-D-alanine [periplasm] => ADP [cytosol] + H [cytosol] + Orthophosphate [cytosol] + D-Alanyl-D-alanine [cytosol]. ABC D-Alanyl-D-alanine transporter, encoded by (RSP_0804 and RSP_0805 and RSP_0806 and RSP_0807) or (RSP_0803 and RSP_0805 and RSP_0806 and RSP_0807) or (RSP_1451 and RSP_1452 and RSP_1453 and RSP_1454) or (RSP_3524 and RSP_3523 and RSP_3522 and RSP_3520) or (RSP_3525 and RSP_3523 and RSP_3522 and RSP_3520) or (RSP_3248 and RSP_3249 and RSP_3250 and RSP_3251) or (RSP_3255 and RSP_3257 and RSP_3258 and RSP_3252) or (RSP_0704 and RSP_0703 and RSP_0702 and RSP_0701) or (RSP_3231 and RSP_3232 and RSP_3235 and RSP_3236) or (RSP_3231 and RSP_3232 and RSP_3235 and RSP_3235) or (RSP_2702 and RSP_2700 and RSP_2701 and RSP_2703).
- NH3 [periplasm] + 2 H [periplasm] => NH3 [cytosol] + 2 H [cytosol]. Ammonia transport via proton symport, encoded by RSP_0888.
- Succinate [periplasm] + 2 Sodium [periplasm] => Succinate [cytosol] + 2 Sodium [cytosol]. Succinate transport via Na+ symport, encoded by RSP_0910 and RSP_0911 and RSP_0912.
- (S)-Malate [periplasm] + 2 Sodium [periplasm] <=> (S)-Malate [cytosol] + 2 Sodium [cytosol]. (S)-Malate transport via Na+ symport, encoded by RSP_0910 and RSP_0911 and RSP_0912.
- Fumarate [periplasm] + 2 Sodium [periplasm] <=> Fumarate [cytosol] + 2 Sodium [cytosol]. Fumarate transport via Na+ symport, encoded by RSP_0910 and RSP_0911 and RSP_0912.
- ATP [cytosol] + H2O [cytosol] + thiosulfate [periplasm] => ADP [cytosol] + H [cytosol] + Orthophosphate [cytosol] + Thiosulfate [cytosol]. ABC thiosulfate transporter, encoded by (RSP_3696 and RSP_3697 and RSP_3698 and RSP_3699) or (RSP_3858 and RSP_3861 and RSP_3860 and RSP_3859).
- ATP [cytosol] + H2O [cytosol] + thiamine [periplasm] => ADP [cytosol] + H [cytosol] + Orthophosphate [cytosol] + Thiamine [cytosol]. thiamine ABC transporter, encoded by RSP_1391 and RSP_1392 and RSP_1393.
- ATP [cytosol] + H2O [cytosol] + putrescine [periplasm] => ADP [cytosol] + H [cytosol] + Orthophosphate [cytosol] + Putrescine [cytosol]. ABC putrescine transporter, encoded by (RSP_2397 and RSP_2398 and RSP_2399 and RSP_2400) or (RSP_3337 and RSP_3335 and RSP_3336 and RSP_3338) or (RSP_0016 and RSP_0017 and RSP_0015 and RSP_0161) or (RSP_2158 and RSP_2156 and RSP_2157 and RSP_2159) or (RSP_3038 and RSP_3039 and RSP_3040 and RSP_3041).
- ATP [cytosol] + H2O [cytosol] + spermidine [periplasm] => ADP [cytosol] + H [cytosol] + Orthophosphate [cytosol] + Spermidine [cytosol]. ABC spermidine transporter, encoded by (RSP_3337 and RSP_3335 and RSP_3336 and RSP_3338) or (RSP_0016 and RSP_0017 and RSP_0015 and RSP_0161) or (RSP_2158 and RSP_2156 and RSP_2157 and RSP_2159) or (RSP_3038 and RSP_3039 and RSP_3040 and RSP_3041).
- ATP [cytosol] + H2O [cytosol] + Maltose [periplasm] => ADP [cytosol] + H [cytosol] + Orthophosphate [cytosol] + Maltose [cytosol]. ABC Maltose transporter, encoded by (RSP_3941 and RSP_3942 and RSP_3943 and RSP_3948) or (RSP_2870 and RSP_2871 and RSP_2872 and RSP_2873).
- ATP [cytosol] + H2O [cytosol] + glycerol-3-phosphate [periplasm] => ADP [cytosol] + H [cytosol] + Orthophosphate [cytosol] + sn-Glycerol3-phosphate [cytosol]. ABC glycerol-3-phosphate transporter, encoded by (RSP_3287 and RSP_3288 and RSP_3289 and RSP_3290) or (RSP_3672 and RSP_3673 and RSP_3674 and RSP_3677).
- ATP [cytosol] + H2O [cytosol] + Sucrose [periplasm] => ADP [cytosol] + H [cytosol] + Orthophosphate [cytosol] + Sucrose [cytosol]. ABC sucrose transporter, encoded by RSP_2870 and RSP_2871 and RSP_2872 and RSP_2873.
- ATP [cytosol] + H2O [cytosol] + Glycerol [periplasm] => ADP [cytosol] + H [cytosol] + Orthophosphate [cytosol] + Glycerol [cytosol]. ABC glycerol transporter, encoded by (RSP_2663 and RSP_2665 and RSP_2666 and RSP_2667) or (RSP_2663 and RSP_2665 and RSP_2666 and RSP_2669).
- ATP [cytosol] + H2O [cytosol] + D-Ribose [periplasm] => ADP [cytosol] + H [cytosol] + Orthophosphate [cytosol] + D-Ribose [cytosol]. ABC ribose transporter, encoded by (RSP_6150 and RSP_1247 and RSP_1249) or (RSP_2365 and RSP_2367 and RSP_2366 and RSP_2368) or (RSP_3732 and RSP_3735 and RSP_3734 and RSP_3733) or (RSP_3687 and RSP_3689 and RSP_3688).
- ATP [cytosol] + H2O [cytosol] + D-Xylose [periplasm] => ADP [cytosol] + H [cytosol] + Orthophosphate [cytosol] + D-Xylose [cytosol]. ABC xylose transporter, encoded by (RSP_1178 and RSP_1179 and RSP_1180) or (RSP_3701 and RSP_3703 and RSP_3702).
- ATP [cytosol] + H2O [cytosol] + D-Fructose [periplasm] => ADP [cytosol] + H [cytosol] + Orthophosphate [cytosol] + D-Fructose [cytosol]. ABC fructose transporter, encoded by RSP_0990 and RSP_0989 and RSP_0988.
- ATP [cytosol] + H2O [cytosol] + Orthophosphate [periplasm] => ADP [cytosol] + H [cytosol] + 2 Orthophosphate [cytosol]. ABC phosphate transporter, encoded by RSP_2601 and RSP_2602 and RSP_2603 and RSP_2604.
- ATP [cytosol] + H2O [cytosol] + L-Arginine [periplasm] => ADP [cytosol] + H [cytosol] + Orthophosphate [cytosol] + L-Arginine [cytosol]. ABC L-arginine transporter, encoded by RSP_3950 and RSP_3951 and RSP_3952 and RSP_3953.
- ATP [cytosol] + H2O [cytosol] + L-Histidine [periplasm] => ADP [cytosol] + H [cytosol] + Orthophosphate [cytosol] + L-Histidine [cytosol]. ABC L-histidine transporter, encoded by RSP_3457 and RSP_3459 and RSP_3458 and RSP_3460.
- ATP [cytosol] + H2O [cytosol] + L-Lysine [periplasm] => ADP [cytosol] + H [cytosol] + Orthophosphate [cytosol] + L-Lysine [cytosol]. ABC L-lysine transporter, encoded by RSP_3457 and RSP_3459 and RSP_3458 and RSP_3460.
- ATP [cytosol] + H2O [cytosol] + L-Cysteine [periplasm] => ADP [cytosol] + H [cytosol] + Orthophosphate [cytosol] + L-Cysteine [cytosol]. ABC L-cysteine transporter, encoded by RSP_3742 and RSP_3744 and RSP_3745.
- ATP [cytosol] + H2O [cytosol] + D-Alanine [periplasm] => ADP [cytosol] + H [cytosol] + Orthophosphate [cytosol] + D-Alanine [cytosol]. ABC D-Alanine transporter, encoded by ?.
- ATP [cytosol] + H2O [cytosol] + L-Alanine [periplasm] => ADP [cytosol] + H [cytosol] + Orthophosphate [cytosol] + L-Alanine [cytosol]. ABC L-Alanine transporter, encoded by ?.
- ATP [cytosol] + H2O [cytosol] + Glycine [periplasm] => ADP [cytosol] + H [cytosol] + Orthophosphate [cytosol] + Glycine [cytosol]. ABC L-Glycine transporter, encoded by ?.
- Citrate [periplasm] + Sodium [periplasm] => Citrate [cytosol] + Sodium [cytosol]. Citrate via sodium symport, encoded by RSP_0998 or RSP_3330 or RSP_0656.
- ATP [cytosol] + H2O [cytosol] + L-Leucine [periplasm] => ADP [cytosol] + H [cytosol] + Orthophosphate [cytosol] + L-Leucine [cytosol]. ABC L-leucine transporter, encoded by (RSP_3968 and RSP_3967 and RSP_3966 and RSP_3964) or (RSP_3968 and RSP_3967 and RSP_3966 and RSP_3965) or (RSP_3297 and RSP_3294 and RSP_3293 and RSP_3295) or (RSP_3297 and RSP_3294 and RSP_3293 and RSP_3296) or (RSP_2923 and RSP_2926 and RSP_2927 and RSP_2925) or (RSP_2923 and RSP_2926 and RSP_2927 and RSP_2924) or (RSP_2275 and RSP_2277 and RSP_2276 and RSP_2274) or (RSP_2275 and RSP_2277 and RSP_2276 and RSP_2278) or (RSP_1290 and RSP_1291 and RSP_1289 and RSP_1287) or (RSP_1290 and RSP_1291 and RSP_1289 and RSP_1288) or (RSP_0301 and RSP_0300 and RSP_0299 and RSP_0297) or (RSP_0301 and RSP_0300 and RSP_0299 and RSP_0298).
- ATP [cytosol] + H2O [cytosol] + L-Isoleucine [periplasm] => ADP [cytosol] + H [cytosol] + Orthophosphate [cytosol] + L-Isoleucine [cytosol]. ABC L-isoleucine transporter, encoded by (RSP_3968 and RSP_3967 and RSP_3966 and RSP_3964) or (RSP_3968 and RSP_3967 and RSP_3966 and RSP_3965) or (RSP_3297 and RSP_3294 and RSP_3293 and RSP_3295) or (RSP_3297 and RSP_3294 and RSP_3293 and RSP_3296) or (RSP_2923 and RSP_2926 and RSP_2927 and RSP_2925) or (RSP_2923 and RSP_2926 and RSP_2927 and RSP_2924) or (RSP_2275 and RSP_2277 and RSP_2276 and RSP_2274) or (RSP_2275 and RSP_2277 and RSP_2276 and RSP_2278) or (RSP_1290 and RSP_1291 and RSP_1289 and RSP_1287) or (RSP_1290 and RSP_1291 and RSP_1289 and RSP_1288) or (RSP_0301 and RSP_0300 and RSP_0299 and RSP_0297) or (RSP_0301 and RSP_0300 and RSP_0299 and RSP_0298).
- ATP [cytosol] + H2O [cytosol] + L-Valine [periplasm] => ADP [cytosol] + H [cytosol] + Orthophosphate [cytosol] + L-Valine [cytosol]. ABC L-valine transporter, encoded by (RSP_3968 and RSP_3967 and RSP_3966 and RSP_3964) or (RSP_3968 and RSP_3967 and RSP_3966 and RSP_3965) or (RSP_3297 and RSP_3294 and RSP_3293 and RSP_3295) or (RSP_3297 and RSP_3294 and RSP_3293 and RSP_3296) or (RSP_2923 and RSP_2926 and RSP_2927 and RSP_2925) or (RSP_2923 and RSP_2926 and RSP_2927 and RSP_2924) or (RSP_2275 and RSP_2277 and RSP_2276 and RSP_2274) or (RSP_2275 and RSP_2277 and RSP_2276 and RSP_2278) or (RSP_1290 and RSP_1291 and RSP_1289 and RSP_1287) or (RSP_1290 and RSP_1291 and RSP_1289 and RSP_1288) or (RSP_0301 and RSP_0300 and RSP_0299 and RSP_0297) or (RSP_0301 and RSP_0300 and RSP_0299 and RSP_0298).
- ATP [cytosol] + H2O [cytosol] + L-Methionine [periplasm] => ADP [cytosol] + H [cytosol] + Orthophosphate [cytosol] + L-Methionine [cytosol]. ABC L-methionine transporter, encoded by RSP_0129 and RSP_0130 and RSP_0132.
- ATP [cytosol] + H2O [cytosol] + L-alanine-D-glutamate-meso-2,6-diaminoheptanedioate-D-alanine [periplasm] => ADP [cytosol] + H [cytosol] + Orthophosphate [cytosol] + L-alanine-D-glutamate-meso-2,6-diaminoheptanedioate-D-alanine [cytosol]. ABC oligopeptide (tetrapeptide) transporter, encoded by RSP_1478 and RSP_1479 and RSP_1480 and RSP_1481.
- ATP [cytosol] + H2O [cytosol] + Glutathione [periplasm] => ADP [cytosol] + H [cytosol] + Orthophosphate [cytosol] + Glutathione [cytosol]. ABC glutathione (reduced) transporter, encoded by (RSP_3030 and RSP_3031 and RSP_3033 and RSP_3034) or (RSP_3032 and RSP_3030 and RSP_3031 and RSP_3034).
- ATP [cytosol] + H2O [cytosol] + Glutathionedisulfide [periplasm] => ADP [cytosol] + H [cytosol] + Orthophosphate [cytosol] + Glutathionedisulfide [cytosol]. ABC Glutathione disulfide (oxidized) transporter, encoded by (RSP_3030 and RSP_3031 and RSP_3033 and RSP_3034) or (RSP_3032 and RSP_3030 and RSP_3031 and RSP_3034).
- ATP [cytosol] + H2O [cytosol] + Cobamidecoenzyme [periplasm] => ADP [cytosol] + H [cytosol] + Orthophosphate [cytosol] + Cobamidecoenzyme [cytosol]. ABC cobalamin (Cobamide coenzyme) transporter, encoded by (RSP_3413 and RSP_3414 and RSP_3415 and RSP_3416) or (RSP_3392 and RSP_3391 and RSP_3390) or (RSP_2403 and RSP_2404 and RSP_2405) or (RSP_1439 and RSP_1437 and RSP_1438) or (RSP_3079 and RSP_3220 and RSP_3222 and RSP_3221).
- ATP [cytosol] + H2O [cytosol] + Mn2 [periplasm] => ADP [cytosol] + H [cytosol] + Orthophosphate [cytosol] + Mn2 [cytosol]. ABC Mn+2 transporter, encoded by RSP_0904 and RSP_0905 and RSP_0906 and RSP_0908.
- ATP [cytosol] + H2O [cytosol] + Fe2 [periplasm] => ADP [cytosol] + H [cytosol] + Orthophosphate [cytosol] + Fe2 [cytosol]. ABC Fe+2 transporter, encoded by RSP_0904 and RSP_0905 and RSP_0906 and RSP_0908.
- ATP [cytosol] + H2O [cytosol] + Co2 [periplasm] => ADP [cytosol] + H [cytosol] + Orthophosphate [cytosol] + Cobaltion [cytosol]. ABC Co2+ transporter, encoded by (RSP_3207 and RSP_3209 and RSP_3211) or (RSP_2174 and RSP_2175 and RSP_3207).
- ATP [cytosol] + H2O [cytosol] + Heme [cytosol] => ADP [cytosol] + H [cytosol] + Orthophosphate [cytosol] + Heme [periplasm]. ABC heme exporter, encoded by RSP_1801 and RSP_1802 and RSP_1803 and RSP_1804.
- ATP [cytosol] + H2O [cytosol] + Cu2+ [periplasm] => ADP [cytosol] + H [cytosol] + Orthophosphate [cytosol] + Cu2+ [cytosol]. ABC Cu2+ transporter, encoded by (RSP_3413 and RSP_3414 and RSP_3415 and RSP_3416) or (RSP_3392 and RSP_3391 and RSP_3390) or (RSP_2403 and RSP_2404 and RSP_2405) or (RSP_1439 and RSP_1437 and RSP_1438) or (RSP_3079 and RSP_3220 and RSP_3222 and RSP_3221).

Subsystem: Transport, inner membrane